Possible Homo sapiens genes, matched automatically to the figure's text: CD44, CD24, TGFBR2, CDH2, VIM, SPARC, CAV2, TGFA, IGF1

Caption: Unifying model of TGFβ signaling in breast epithelium. Implications for cancer treatment using TGFβ pathway antagonists. The model assumes the existence of a primitive multipotent stem cell population that is ER-negative, PR-negative, CD44+, CD24lo, ESA+, KRT5+, TGFbR2+ and possibly express mesenchymal markers. When these cells divide, they give rise either to phenotypically identical daughter stem cells or to precursors of differentiated progeny (luminal, basal, or myoepithelial). Luminal cells are epithelioid (ESA+, KRT8/18+, CDH1+), express ER and PR, are CD44-, CD24+, and the TGFBR2 gene is transcriptionally silent (TGFBR2-). The basal and myoepithelial progeny express basal cytokeratins (KRT5/6/14+) or myoepithelial markers (αSMA, p63), lack ESA (ESA-), and appear to be enriched for CD44+, CD24lo cells. Whether these cells do or do not continue to express TGFBR2 is unclear. One of the fundamental determinants of the proportions of these different subpopulations in normal or cancer tissue is the ratio of stem cell divisions that give rise to daughter stem cells versus differentiated progeny []. We propose that exposure to TGFβ leads to enrichment of the cell population with multipotent CD44+, CD24lo clonogenic/tumor initiating cells that express mesenchymal markers (EMT) [], while treatment with a TGFβ receptor kinase inhibitor leads to enrichment with CD44-, CD24+, TGFBR2- nonclonogenic differentiated luminal cells []. Thus, we would like to propose the idea that TGFβ signaling is a key determinant of the fate of stem cell progeny, and responsible for maintenance of the stem cell pool in the normal mammary gland. Moreover, this model suggests the hypothesis that the constitutive activation of TGFβ signaling associated with invasive and metastatic breast cancer might contribute to steadily enriching the cancer stem cell pool, thereby indirectly enhancing the potential for metastasis and poor patient survival. In this context, it is noteworthy that EMT of normal as well as malignant human mammary epithelial cells appears to be tightly associated with the stem cell state []. Superimposed on to these population dynamics at the tissue level is the role of systemic estrogens and progestins in regulating TGFβ signaling (see section “Extensive cross-talk between estrogen- and TGFβ signaling pathways”). The ER/PR-positive luminal cells respond to estrogen by producing growth factors and lowering TGFβ production. These conditions would favor the commitment of stem cell daughter cells to become more differentiated progenitor cells. Moreover, because the TGFBR2 gene is transcriptionally silenced in these luminal daughter cells, this would further favor their clonal expansion. Conversely, anti-estrogens induce TGFβ production, which, even if it inhibits the rate of stem cell proliferation, would favor their self-renewal over commitment to differentiation. Once cancer stem cells break through the barrier of TGFβ-mediated growth arrest, the presence of active TGFβ would select for continued expansion of the cancer stem cell pool, and, consequently, metastasis. This model predicts that treatment of basal-like cancers with TGFβ antagonists may have anti-tumor effects by converting the putative stem cell population into a luminal, non-proliferating (and, perhaps, non-metastatic), phenotype (mesenchymal-to-epithelial transition, MET). Conversely, these agents might antagonize the therapeutic effects of anti-estrogens in estrogen-dependent luminal cancers. However, once these cells become estrogen-independent because they escape from TGFβ-mediated growth arrest, our model provides a rationale for including TGFβ pathway antagonists in the treatment program. Each of these predictions is testable in model systems as well as in clinical trials
Paper: Transforming growth factor-β signaling: emerging stem cell target in metastatic breast cancer?. Antoinette R. Tan, et al. Breast Cancer Res Treat. ;115(3):453-495. PMC2693232, F2
Pathway figure: Unifying model of TGFB signaling in breast epithelium
